Enzyme: unsaturated pyranuronate lyase
EC 4.2.99.25
Class: Lyases > Carbon-oxygen lyases > Other carbon-oxygen lyases
Systematic name: 4,5-unsaturated pyranuronate lyase (ring-opening)
Also called: kdgF (gene name)

Reaction
  (1) 4-deoxy-L-erythro-hex-4-enopyranuronate = (4S,5S)-4,5-dihydroxy-2,6-dioxohexanoate
  (2) 4-deoxy-L-threo-hex-4-enopyranuronate = (4S,5R)-4,5-dihydroxy-2,6-dioxohexanoate

Reactions in KEGG
  4-Deoxy-L-threo-hex-4-enopyranuronate <=> 5-Dehydro-4-deoxy-D-glucuronate (R13196)
  4-Deoxy-L-erythro-hex-4-enopyranuronate <=> (4S,5S)-4,5-Dihydroxy-2,6-dioxohexanoate (R13197)

Substrates
  4-deoxy-L-erythro-hex-4-enopyranuronate; 4-deoxy-L-threo-hex-4-enopyranuronate

Products
  (4S,5S)-4,5-dihydroxy-2,6-dioxohexanoate; (4S,5R)-4,5-dihydroxy-2,6-dioxohexanoate

Pathways
  Pentose and glucuronate interconversions (map00040)
  Metabolic pathways (map01100)

Comment
  The enzyme, found in bacteria and archaea, is involved in the degradation of polysaccharides such as alginate and pectin. The enzyme catalyses a pyranose ring-opening reaction followed by enol-keto tautomerization.

Orthologs
  unsaturated pyranuronate lyase (kdgF, K26933)

History
  EC 4.2.99.25 created 2023

References
  Hobbs JK et al. KdgF, the missing link in the microbial metabolism of uronate sugars from pectin and alginate. Proc Natl Acad Sci U S A 113:6188-93 (2016) PMID:27185956
